Adgrb3 (MGI:MGI:2441837)
GO-CAM causal activity model. Organism: Mus musculus.

Annotated activities:
- Adgrb3 acts causally upstream of or within motor learning [PMID 25611509]
- Adgrb3 acts causally upstream of or within neuron remodeling [PMID 25611509]
- Adgrb3 acts causally upstream of or within maintenance of synapse structure (occurs in cerebellum molecular layer) [PMID 25611509]
- Adgrb3 has protein binding; input C1ql1 [PMID 25611509]
- Adgrb3 has protein binding; input C1ql4 [PMID 21262840]
- Adgrb3 has protein binding; input C1ql3 [PMID 21262840]
- Adgrb3 has protein binding; input C1ql2 [PMID 21262840]
Other statements:
- Adgrb3 (located in postsynapse (part of Purkinje cell; part of cerebellum molecular layer)) [PMID 25611509]
- Adgrb3 (located in synaptic cleft (part of cerebellum molecular layer)) [PMID 25611509]